Organism: Homo sapiens

Regulation collected from pathway and interaction resources:
1. CDK1 (Cyclin-dependent kinase 1) inhibits [this gene product] [REACH, SIGNOR, Sparser, iPTMnet; PMID 14754904, 27515256, 28559789, 31466231]
2. PRNP (Major prion protein) activates [this gene product] [HPRD, KEGG, SPIKE; PMID 12093732, 16713569]
3. PRNP (Alternative prion protein) activates [this gene product] [HPRD, KEGG, SPIKE; PMID 12093732, 16713569]
4. CSNK2A1 (Casein kinase II subunit alpha) acts on [this gene product] [phosphoELM; PMID 11154072]
5. Signalling regulators without a cited paper, each activates [this gene product]: BUB1, NEK2, PRKCZ, RPS6KA4 [Wang]; DYRK4, MAP4K2, TNNI3K [PhosphoNetworks, Wang]; GSS [KEGG]
6. HSF1 (Heat shock factor protein 1) induces transcription of [this gene product] [ENCODE-proximal, HOCOMOCO, JASPAR, ReMap, TRRUST, DoRothEA confidence B; PMID 20692357, 22669480]
7. E2F4 (Transcription factor E2F4) regulates transcription of [this gene product] [HTRIdb; PMID 17531812]
8. FOXP3 (Forkhead box protein P3) regulates transcription of [this gene product] [HTRIdb; PMID 20554955]
9. Phosphorylation at Ser189 by CDK1 [SIGNOR; PMID 14754904]; CSNK2A1 [KEA; PMID 11154072]
10. Phosphorylation at Thr198 by CDK1 [REACH, SIGNOR, Sparser; PMID 14754904, 27515256, 28559789, 31466231]
11. Phosphorylation at Thr332 by CDK1 [SIGNOR; PMID 14754904]
12. Binding partners, no direction known: CCDC117 [HINT, IntAct, Lit-BM-17; PMID 33961781, 35271311, 25036637, 26186194]; EGFR [IntAct, Lit-BM-17; PMID 20029029, 31980649]; HSPA1A [HINT, HPRD; PMID 34937942, 10786835, 12161444]; HSPA8 [HINT, LMPID, Lit-BM-17; PMID 10567422, 11093761, 19586912, 35271311, 9774640, 11877417]; IRAK1 [HINT, InnateDB; PMID 15647277, 32707033]; NR3C1 [HINT, Lit-BM-17; PMID 24949977, 34937942]; PPP5C [HINT, IntAct; PMID 21360678, 28330616]

Intercellular roles and location: intracellular
NetPath pathways: Epidermal growth factor receptor (EGFR)

Target: STIP1
Identifier: P31948
Protein name: Stress-induced-phosphoprotein 1